Htr2c: innate immunity interactions
Curated in InnateDB. Organism: Mus musculus.

- Htr2c interacts with Irf8 (physical association; Htr2c dna). chromatin immunoprecipitation array, macrophage, ascites, PMID 21731497